Slc38a8 mouse PMID:37862028
Organism: Mus musculus
Type: Gene Ontology causal activity model

Activities:
1. activity of Slc38a8 [mutant phenotype: PMID 37862028]
   occurs in: retina [PMID 37862028]
   is causally upstream of or within neuron projection development [mutant phenotype: PMID 37862028]
2. activity of Slc38a8 [mutant phenotype: PMID 37862028]
   is causally upstream of or within retinal pigment epithelium development [mutant phenotype: PMID 37862028]
3. activity of Slc38a8 [mutant phenotype: PMID 37862028]
   is causally upstream of or within visual perception [mutant phenotype: PMID 37862028]
4. activity of Slc38a8 [mutant phenotype: PMID 37862028]
   is causally upstream of or within optic nerve development [mutant phenotype: PMID 37862028]

Gene products: Slc38a8